Modulators of Redox Metabolism in Head and Neck Cancer
Modulators of Redox Metabolism in Head and Neck Cancer. Xiaofei Chen, et al. Antioxid Redox Signal. 2018 Dec 1;29(16):1660-1690. PMC6207163, F2

EGFR signaling pathways. Activation of EGFR by ligand binding leads to a myriad of downstream signaling pathways (e.g., PI3K/Akt pathway, Ras/Raf/MEK/ERK pathway, JAK/STAT pathway, and NF-κB pathway) that ultimately drive tumor cell growth, angiogenesis, invasion, etc. Note that PI3K is required for membrane recruitment of Rac, a NOX subunit, and the subsequent ROS production. EGFR-targeted monoclonal antibodies block ligand binding to the extracellular domain of EGFR. EGFR-targeted TKIs inhibit the catalytic domain of EGFR. Mechanisms for resistance to EGFR-targeted therapies include EGFR oxidation/mutation with increased/constitutive activity, activation of redundant kinase signaling pathways (e.g., c-MET and HER2), and EGFR-independent activation of downstream pathways (e.g., PI3K/Akt). Bold borders indicate redox-regulated proteins. Akt, protein kinase B; c-MET, tyrosine-protein kinase Met; EGF, epidermal growth factor; ERK, extracellular signal-regulated kinase; Grb2, growth factor receptor-bound protein 2; HER2, human epidermal growth factor receptor 2; IKK, IκB kinase; JAK, Janus kinase; MEK, mitogen-activated protein kinase kinase; mTOR, mechanistic target of rapamycin; NADPH, nicotinamide adenine dinucleotide phosphate; NF-κB, nuclear factor kappa-light-chain-enhancer of activated B cells; NOX, NADPH oxidase; PI3K, phosphatidylinositide 3-kinase; PRX, peroxiredoxin; PTEN, phosphatase and tensin homologue; Rac, Ras-related C3 botulinum toxin substrate; SHP2, tyrosine-protein phosphatase nonreceptor type 11; STAT, signal transducer and activator of transcription factor; TKI, tyrosine kinase inhibitor. To see this illustration in color, the reader is referred to the web version of this article at www.liebertpub.com/ars

Text mining of the figure suggests these Homo sapiens genes: EGFR, EGF, SRC, GRB2, STAT3, PTEN, MTOR
